Reaction: 3-Oxopropanoate <-> H2O + Propynoate (SABIO-RK)
Pathways: beta-Alanine metabolism; Metabolic pathways; Propanoate metabolism
KEGG Reaction: R01611